EC 3.4.22.51: cruzipain (BRENDA) (part 5 of 5)
Reaction: broad endopeptidase specificity similar to that of cathepsin L

Source tissue:
- amastigote; Trypanosoma cruzi [McGrath 1995]
- epimastigote; Trypanosoma cruzi [Cazzulo 1990, Eakin 1993, Lima 2002, Sterin-Borda 2003, Polticelli 2005, Uehara 2012, Herrera-Mayorga 2019, Ferrao 2015]
- macrophage (studies are carried out using murine macrophage cell line J774 as well as bone marrow-derived macrophages from BALB/c mice); Trypanosoma cruzi [Stempin 2008]
- trypomastigote; Trypanosoma cruzi [Herrera-Mayorga 2019]

Post-translational modification:
- desulfated; Trypanosoma cruzi [Acosta 2008]
- glycoprotein; Trypanosoma cruzi [Alvarez 2002, Judice 2001]
- glycoprotein (enzyme contains 10% carbohydrate); Trypanosoma cruzi [Cazzulo 1997]
- glycoprotein (single units of O-linked N-acetylglucosamine, usually components of nuclear and cytoplasmatic proteins, are present at the C-terminal domain of cruzipain. They show participation of in the molecular antigenicity of cruzipain. The immune cross-reactivity between cruzipain and myosin, in murine heart tissue, is mainly focused in the C-T domain. The O-GlcNAc moieties constitute a common epitope between cruzipain and either myosin or other cardiac O-GlcNAc-containing proteins); Trypanosoma cruzi [Acosta 2011]
- glycoprotein (sulfated high-mannose type oligosaccharides, lactosaminic glycans and fucosylated oligosaccharides); Trypanosoma cruzi [Barboza 2005]
- glycoprotein N-glycosylation at Asn254, no O-glycosylation or phosphorylation; Trypanosoma cruzi [Cazzulo 1992]
- glycoprotein presence of sialic acid in N-linked oligosaccharide chains and O-linked N-acetylglucosamine; Trypanosoma cruzi [Barboza 2003]

Variants:
- induction of RNAi against brucipain of Trypanosoma brucei does not cure mice from infection, however, 50% of these mice survive 60 days longer than uninduced controls. The ability of Trypanosoma brucei to cross an in vitro model of the human blood-brain barrier is also reduced by brucipain RNAi induction; Trypanosoma brucei [Abdulla 2008]
- C25A (enzyme is inactive); Trypanosoma cruzi [Eakin 1993]
- E208A (the mutant enzyme recognizes benzyloxycarbonyl-Phe-Arg-7-amido-4-methylcoumarin less effectively than wild-type cruzain does, turnover of the substrate is comparable, suggesting that once bound, mutant cruzain processes benzyloxycarbonyl-Phe-Arg-7-amido-4-methylcoumarinat rates similar to that of the wild-type enzyme. Diminutions by 300fold and 200fold in the kcat/Km values of benzyloxycarbonyl-Arg-Arg-7-amido-4-methylcoumarin and benzyloxycarbonyl-Arg-Ala-7-amido-4-methylcoumarin, respectively, are observed for the E208A mutant cruzain compared to that of the wild type, suggesting that ion pairing between Glu208 and P2 Arg is essential for recognition of these substrates. This is also reflected in values of Km, which are increased for benzyloxycarbonyl-Arg-Arg-7-amido-4-methylcoumarin (10fold) and benzyloxycarbonyl-Arg-Ala-7-amido-4-methylcoumarin (4fold)); Trypanosoma cruzi [Zhai 2018]
- E219P (variant with altered cleavage recognition site); Trypanosoma cruzi [Eakin 1993]

Subunits:
- x * 12000, non-adsorbed (to concanavalin A-Sepharose) cruzipain isoform, SDS-PAGE; Trypanosoma cruzi [Duschak 2003]

Molecular weight:
- 12000 Da (x * 12000, non-adsorbed (to concanavalin A-Sepharose) cruzipain isoform, SDS-PAGE); Trypanosoma cruzi [Duschak 2003]
- 14020 Da (MALDI-TOF); Trypanosoma cruzi [Reis 2007]
- 23540 Da (electrospray mass spectrometry); Trypanosoma cruzi [Eakin 1993]
- 33000 Da (SDS-PAGE); Trypanosoma congolense, Trypanosoma cruzi [Lalmanach 2002, Schnapp 2002]
- 35000-60000 Da (SDS-PAGE, depending on electrophoretic conditions); Trypanosoma cruzi [Cazzulo 1990]
- 36300 Da (calculated from nucleotide sequence); Trypanosoma cruzi [Cazzulo 1990]
- 36400 Da (SDS-PAGE); Trypanosoma cruzi [Cazorla 2008]
- 40000 Da (about 40000 Da, calculated from amino acid sequence); Trypanosoma rangeli [Ortiz 2009]
- 43000 Da (deglycosylated enzyme, SDS-PAGE); Trypanosoma cruzi [Alvarez 2002]
- 50000 Da (Western blotting); Trypanosoma cruzi [Elias 2008]
- 51000 Da (glycosylated enzyme, SDS-PAGE); Trypanosoma cruzi [Alvarez 2002]

pH optimum:
- substrates placing hydrophobic residues in the specificity pocket are cleaved at a broader pH range than hydrophilic substrates; Trypanosoma cruzi [Gillmor 1997]
- 4.5 (hydrolysis of 2-aminobenzoyl-FRA-(2,4-dinitrophenyl)-epsilon-NH2-lysine-OH); Trypanosoma cruzi [Judice 2004]
- 5 (assay with azocasein); Trypanosoma cruzi [Cazzulo 1990]
- 5.5 (room temperature, 45 min); Trypanosoma cruzi [Fricker 2008]
- 6; Trypanosoma cruzi, Trypanosoma congolense [Judice 2001, Lalmanach 2002]
- 6 (assay with beta-naphthylamide); Trypanosoma cruzi [Alvarez 2002]
- 6-7 (hydrolysis of 2-aminobenzoyl-FRA-(2,4-dinitrophenyl)-epsilon-NH2-lysine-NH2); Trypanosoma cruzi [Judice 2004]
- 6.5 (assay at); Trypanosoma cruzi [dos Reis 2006, Borchhardt 2010, Trossini 2010a, Herrera-Mayorga 2019]
- 6.5 (assay at 28°C); Trypanosoma cruzi [dos Reis 2008]
- 6.5 (assay at room temperature, 5 min, 0.64 nM cruzain, 50 mM sodium phosphate, 100 mM sodium chloride, 5 mM EDTA); Trypanosoma cruzi [Zanatta 2008]
- 6.5 (complete inhibition by the propeptide of cruzipain); Trypanosoma cruzi [Reis 2007]
- 6.8 (KEEASSAVVGGPG as substrate); Trypanosoma cruzi [Cazzulo 1996, Cazzulo 1997]
- 6.8 (KEEASSAVVRGPG as substrate); Trypanosoma cruzi [Cazzulo 1996, Cazzulo 1997]
- 7 (beta-naphthylamide derivatives as substrate); Trypanosoma cruzi [Cazzulo 1990]
- 7.6 (assay at); Trypanosoma cruzi [Pizzo 2011]
- 7.6 (assay with 4-nitroanilide); Trypanosoma cruzi [Alvarez 2002]
- 8 (30 min, 50 mM Tris-acetate buffer, 0.3 mM Bz-Pro-Phe-Arg-pNA, 10 mM beta-mercaptoethanol); Trypanosoma cruzi [Porcal 2008]
- 8 (assay at pH 8.0, 60 min, room temperature); Trypanosoma cruzi [Cazorla 2008]
- 9 (4-nitroanilide derivatives as substrate); Trypanosoma cruzi [Cazzulo 1990]

pH range:
- 3.5-9 (pH 3.5: about 65% of maximal activity, pH 6.5-9.0: about 55% of maximal activity, hydrolysis of 2-aminobenzoyl-FRA-(2,4-dinitrophenyl)-epsilon-NH2-lysine-OH); Trypanosoma cruzi [Judice 2004]
- 4-8.5; Trypanosoma congolense [Lalmanach 2002]
- 4.5-7.4 (hydrophobic substrates reach 50% activity at pH 4.5 and maintain full activity above pH 7.5, more hydrophilic side chains only reach 50% activity at pH 5.5-6); Trypanosoma cruzi [Gillmor 1997]
- 4.5-9 (pH 4.5: about 45% of maximal activity, pH 9.0: about 45% of maximal activity, hydrolysis of 2-aminobenzoyl-FRA-(2,4-dinitrophenyl)-epsilon-NH2-lysine-NH2); Trypanosoma cruzi [Judice 2004]

Temperature optimum:
- assay at room temperature, 60 min, pH 8.0; Trypanosoma cruzi [Cazorla 2008]
- assay at room temperature, pH 6.5, 5 min, 0.64 nM cruzain, 50 mM sodium phosphate, 100 mM sodium chloride, 5 mM EDTA; Trypanosoma cruzi [Zanatta 2008]
- room temperature, 45 min, pH 5.5; Trypanosoma cruzi [Fricker 2008]
- 22 °C (assay at room temperature); Trypanosoma cruzi [Borchhardt 2010]
- 28 °C (assay at pH 6.5); Trypanosoma cruzi [dos Reis 2008]
- 30 °C (assay at); Trypanosoma cruzi [dos Reis 2006, Pizzo 2011]
- 37 °C (assay at); Trypanosoma cruzi [Alves 2001, Del Nery 1997, Judice 2001, Lima 2002, Ramos 2002, Trossini 2010a]

pH stability:
- enzymatically active and stable in neutral/acidic pH; Trypanosoma cruzi [Scharfstein 2008]
- stable at alkaline and acid pH; Trypanosoma congolense [Lalmanach 2002]
- stable at alkaline pH; Trypanosoma cruzi [Cazzulo 1997]
- stable at neutral pH, inactivation studies over a pH range from pH 2.15 to pH 10; Trypanosoma cruzi [Stoka 2000]
- 2.75 (exponential decrease of activity in the presence of substrate); Trypanosoma cruzi [Stoka 2000]
- 8.7 (unstable in the absence of substrate at 37°C); Trypanosoma cruzi [Cazzulo 1990]

Thermal stability:
- 37 °C (unstable in the absence of substrate at pH 8.7); Trypanosoma cruzi [Cazzulo 1990]
- 45 °C (E219P mutant, stable for 10 h); Trypanosoma cruzi [Eakin 1993]
- 5-37 °C (inactivation at pH 2.25 and pH 10 increases with increasing temperature); Trypanosoma cruzi [Stoka 2000]

Stability:
- unstable in the absence of substrate at pH 8.7 and 37°C; Trypanosoma cruzi [Cazzulo 1990]

Storage:
- -70°C; Trypanosoma cruzi [Cazorla 2008]

Crystal structure:
- bound to benzoyl-Arg-Ala-fluoromethyl ketone and benzoyl-Tyr-Ala-fluoromethyl ketone, hanging drop vapor diffusion method; Trypanosoma cruzi [Gillmor 1997]
- complexed with benzyloxycarbonyl-Phe-Ala-fluoromethylketone; Trypanosoma cruzi [McGrath 1995]
- enzyme lacking the C-terminal domain, complexed with benzyloxycarbonyl-Phe-Ala-fluoromethylketone; Trypanosoma cruzi [Cazzulo 1997]
- recombinant protein and truncated version; Trypanosoma cruzi [Eakin 1993]

Cloning:
- active complete mature enzyme; Trypanosoma cruzi [Alvarez 2002]
- enzyme and truncated version; Trypanosoma cruzi [Eakin 1993]
- expression in Escherichia coli BL21-D3 strain; Trypanosoma cruzi [Cazorla 2008]
- expression in Escherichia coli strain DH5alpha; Trypanosoma cruzi [Zanatta 2008]
- expression of cruzipain truncated in the C-terminal extension in Escherichia coli strains M15 and DH5alpha; Trypanosoma cruzi [Borchhardt 2010]
- full-length propeptide of cruzipain is cloned by PCR and expressed in Escherichia coli as a fusion protein with a 6xHis tag at the N-terminus; Trypanosoma cruzi [Reis 2007]

Purification:
- a subset of cruzipain molecules; Trypanosoma cruzi [Duschak 2003]
- using an Ni-nitrilotriacetic acid-agarose resin; Trypanosoma cruzi [Reis 2007]

Application:
- drug development (cruzipain is an attractive target for the development of novel trypanocidal drugs); Trypanosoma cruzi [Borchhardt 2010]
- medicine (CatL-like sequences are excellent targets for diagnosis and genotyping of Trypanosoma rangeli by PCR); Trypanosoma rangeli [Ortiz 2009]
- medicine (cruzain is a primary cysteine protease expressed by the protozoan parasite Trypanosoma cruzi during Chagas disease infection, and thus, the development of inhibitors of this protein is a promising target for designing an effective therapy against the disease); Trypanosoma cruzi [Arafet 2015]
- medicine (cruzipain inhibition is a chemotherapeutic approach for Chagas disease because of its trypanocidal activity and due to the inhibitory effect on TGF-beta activation); Trypanosoma cruzi [Ferrao 2015]
- molecular biology (in this study it is shown in murine macrophage cell line J774 as well as in murine bone marrow-derived macrophages, that cruzipain induces p38 phosphorylation with Trypanosoma cruzi infection triggering mainly JNK and ERK phosphorylation. Cruzipain also favors the survival in macrophages by changing the iNOS/arginase balance); Trypanosoma cruzi [Stempin 2008]
- pharmacology (induction of RNAi against brucipain of Trypanosoma brucei does not cure mice from infection, however, 50% of these mice survive 60 days longer than uninduced controls. The ability of Trypanosoma brucei to cross an in vitro model of the human blood-brain barrier is also reduced by brucipain RNAi induction); Trypanosoma brucei [Abdulla 2008]

Names used:
- brucipain; Trypanosoma brucei [Abdulla 2008]
- cathepsin L-like cysteine protease; Trypanosoma cruzi [SantAnna 2008]
- cathepsin L-like protease; Trypanosoma vivax [Cortez 2009]
- CatL-like protease; Trypanosoma rangeli, Trypanosoma vivax [Ortiz 2009, Cortez 2009]
- congopain; Trypanosoma congolense [Huson 2009]
- CP; Trypanosoma cruzi [Porcal 2008]
- cruzain; Trypanosoma cruzi [Fujii 2005, Chen 2008, Zanatta 2008, Romeiro 2009, Brak 2008, Fricker 2008, Borchhardt 2010, Trossini 2010b, Arafet 2015, Cianni 2018, Fabian 2019, Espindola 2015]
- cruzipain; Trypanosoma cruzi [Duschak 2003, Stempin 2008, Reis 2007, Porcal 2008, Elias 2008, dos Reis 2008, SantAnna 2008, Acosta 2008, Pereira 2009, Cazorla 2008]
- cruzipain (isoform I and II); Trypanosoma cruzi [Scharfstein 2008]
- cruzipain 2; Trypanosoma cruzi [dos Reis 2006]
- CTE-truncated recombinant protease; Trypanosoma cruzi [Scharfstein 2008]
- cz; Trypanosoma cruzi [Stempin 2008]
- CZP; Trypanosoma cruzi [SantAnna 2008]
- family C1 cysteine peptidase; Trypanosoma cruzi [dos Reis 2008]
- kinin-releasing cysteine proteases; Trypanosoma cruzi [Scharfstein 2008]
- lysosomal-like cysteine protease; Trypanosoma cruzi [Scharfstein 2008]
- major cysteine proteinase; Trypanosoma cruzi [Acosta 2008]
- NACrI (non-adsorbed (to concanavalin A-Sepharose) cruzipain isoform); Trypanosoma cruzi [Duschak 2003]
- rhodesain; Trypanosoma brucei rhodesiense [Chen 2008]

References:
[Alvarez 2002] Alvarez, V.; Parussini, F.; Aslund, L.; Cazzulo, J.J. Expression in insect cells of active mature cruzipain from Trypanosoma cruzi, containing its C-terminal domain (2002), Protein Expr. Purif., 26, 467-475.
[Alves 2001] Alves, L.C.; Melo, R.L.; Cezari, M.H.S.; Sanderson, S.J.; Mottram, J.C.; Coombs, G.H.; Juliano, L.; Juliano, M.A. Analysis of the S2 subsite specificities of the recombinant cysteine proteinases CPB of Leishmania mexicana, and cruzain of Trypanosoma cruzi, using fluorescent substrates containing non-natural basic amino acids (2001), Mol. Biochem. Parasitol., 117, 137-143.
[Cazzulo 1996] Cazzulo, J.J.; Bravo, M.; Raimond, A.; Engstroem, U.; Lindeberg, G.; Hellman, U. Hydrolysis of synthetic peptides by cruzipain, the major cysteine proteinase from Trypanosoma cruzi, provides evidence for self-processing and the possibility of more specific substrates for the enzyme (1996), Cell. Mol. Biol., 42, 691-696.
[Cazzulo 1990] Cazzulo, J.J.; Cazzulo Franke, M.C.; Martinez, J.; Franke de Cazzulo, B.M. Some kinetic properties of a cysteine proteinase (cruzipain) from Trypanosoma cruzi (1990), Biochim. Biophys. Acta, 1037, 186-191.
[Cazzulo 1997] Cazzulo, J.J.; Stoka, V.; Turk, V. Cruzipain, the major cysteine proteinase from the protozoan parasite Trypanosoma cruzi (1997), Biol. Chem., 378, 1-10.
[Del Nery 1997] Del Nery, E.; Juliano, M.A.; Meldal, M.; Svendsen, I.; Scharfstein, J.; Walmsley, A.; Juliano, L. Characterization of the substrate specificity of the major cysteine protease (cruzipain) from Trypanosoma cruzi using a portion-mixing combinatorial library and fluorogenic peptides (1997), Biochem. J., 323, 427-433.
[Eakin 1993] Eakin, A.E.; McGrath, M.E.; McKerrow, J.H.; Fletterick, R.J.; Craik, C.S. Production of crystallizable cruzain, the major cysteine protease from Trypanosoma cruzi (1993), J. Biol. Chem., 268, 6115-6118.
[Gillmor 1997] Gillmor, S.A.; Craik, C.S.; Fletterick, R.J. Structural determinants of specificity in the cysteine protease cruzain (1997), Protein Sci., 6, 1603-1611.
[Judice 2001] Judice, W.A.; Cezari, M.H.; Lima, A.P.; Scharfstein, J.; Chagas, J.R.; Tersariol, I.L.; Juliano, M.A.; Juliano, L. Comparison of the specificity, stability and individual rate constants with respective activation parameters for the peptidase activity of cruzipain and its recombinant form, cruzain, from Trypanosoma cruzi (2001), Eur. J. Biochem., 268, 6578-6586.
[Lalmanach 2002] Lalmanach, G.; Boulange, A.; Serveau, C.; Lecaille, F.; Scharfstein, J.; Gauthier, F.; Authie, E. Congopain from Trypanosoma congolense: drug target and vaccine candidate (2002), Biol. Chem., 383, 739-749.
[Lima 2002] Lima, A.P.C.A.; Almeida, P.C.; Tersariol, I.L.S.; Schmitz, V.; Schmaier, A.H.; Juliano, L.; Hirata, I.Y.; Muller-Esterl, W.; Chagas, J.R.; Scharfstein, J. Heparan sulfate modulates kinin release by Trypanosoma cruzi through the activity of cruzipain (2002), J. Biol. Chem., 277, 5875-5881.
[McGrath 1995] McGrath, M.E.; Eakin, A.E.; Engel, J.C.; McKerrow, J.H.; Craik, C.C.; Fletterick, R.J. The crystal structure of cruzain: a therapeutic target for Chagas' disease (1995), J. Mol. Biol., 247, 251-259.
[Ramos 2002] Ramos, A.M.; Duschak, V.G.; Gerez de Burgos, N.M.; Barboza, M.; Remedi, M.S.; Vides, M.A.; Chiabrando, G.A. Trypanosoma cruzi: cruzipain and membrane-bound cysteine proteinase isoform(s) interacts with human alpha2-macroglobulin and pregnancy zone protein (2002), Exp. Parasitol., 100, 121-130.
[Schnapp 2002] Schnapp, A.R.; Eickhoff, C.S.; Sizemore, D.; Curtiss, R.3rd.; Hoft, D.F. Cruzipain induces both mucosal and systemic protection against Trypanosoma cruzi in mice (2002), Infect. Immun., 70, 5065-5074.
[Sterin-Borda 2003] Sterin-Borda, L.; Giordanengo, L.; Joensen, L.; Gea, S. Cruzipain induces autoantibodies against cardiac muscarinic acetylcholine receptors. Functional and pathological implications (2003), Eur. J. Immunol., 33, 2459-2468.
[Stoka 2000] Stoka, V.; Turk, B.; McKerrow, J.H.; Bjork, I.; Cazzulo, J.J.; Turk, V. The high stability of cruzipain against pH-induced inactivation is not dependent on its C-terminal domain (2000), FEBS Lett., 469, 29-32.
[Cazzulo 1992] Cazzulo, J.J.; Martinez, J.; Parodi, A.J.; Wernstedt, C.; Hellman, U. On the post-translational modifications at the C-terminal domain of the major cysteine proteinase (cruzipain) from Trypanosoma cruzi (1992), FEMS Microbiol. Lett., 79, 411-416.
[Polticelli 2005] Polticelli, F.; Zaini, G.; Bolli, A.; Antonini, G.; Gradoni, L.; Ascenzi, P. Probing the cruzain S2 recognition subsite: a kinetic and binding energy calculation study (2005), Biochemistry, 44, 2781-2789.
[Fujii 2005] Fujii, N.; Mallari, J.P.; Hansell, E.J.; Mackey, Z.; Doyle, P.; Zhou, Y.M.; Gut, J.; Rosenthal, P.J.; McKerrow, J.H.; Guy, R.K. Discovery of potent thiosemicarbazone inhibitors of rhodesain and cruzain (2005), Bioorg. Med. Chem. Lett., 15, 121-123.
[Judice 2004] Judice, W.A.; Puzer, L.; Cotrin, S.S.; Carmona, A.K.; Coombs, G.H.; Juliano, L.; Juliano, M.A. Carboxydipeptidase activities of recombinant cysteine peptidases. Cruzain of Trypanosoma cruzi and CPB of Leishmania mexicana (2004), Eur. J. Biochem., 271, 1046-1053.
[Duschak 2003] Duschak, V.G.; Barboza, M.; Couto, A.S. Trypanosoma cruzi: partial characterization of minor cruzipain isoforms non-adsorbed to concanavalin A-Sepharose (2003), Exp. Parasitol., 104, 122-130.
[Barboza 2005] Barboza, M.; Duschak, V.G.; Fukuyama, Y.; Nonami, H.; Erra-Balsells, R.; Cazzulo, J.J.; Couto, A.S. Structural analysis of the N-glycans of the major cysteine proteinase of Trypanosoma cruzi. Identification of sulfated high-mannose type oligosaccharides (2005), FEBS J., 272, 3803-3815.
[Barboza 2003] Barboza, M.; Duschak, V.G.; Cazzulo, J.J.; de Lederkremer, R.M.; Couto, A.S. Presence of sialic acid in N-linked oligosaccharide chains and O-linked N-acetylglucosamine in cruzipain, the major cysteine proteinase of Trypanosoma cruzi (2003), Mol. Biochem. Parasitol., 127, 69-72.
[Stempin 2008] Stempin, C.C.; Garrido, V.V.; Dulgerian, L.R.; Cerban, F.M. Cruzipain and SP600125 induce p38 activation, alter NO/arginase balance and favor the survival of Trypanosoma cruzi in macrophages (2008), Acta Trop., 106, 119-127.
[Reis 2007] Reis, F.C.; Costa, T.F.; Sulea, T.; Mezzetti, A.; Scharfstein, J.; Broemme, D.; Menard, R.; Lima, A.P. The propeptide of cruzipain--a potent selective inhibitor of the trypanosomal enzymes cruzipain and brucipain, and of the human enzyme cathepsin F (2007), FEBS J., 274, 1224-1234.
[dos Reis 2006] dos Reis, F.C.; Judice, W.A.; Juliano, M.A.; Juliano, L.; Scharfstein, J.; Lima, A.P. The substrate specificity of cruzipain 2, a cysteine protease isoform from Trypanosoma cruzi (2006), FEMS Microbiol. Lett., 259, 215-220.
[Scharfstein 2008] Scharfstein, J.; Monteiro, A.C.; Schmitz, V.; Svensjoe, E. Angiotensin-converting enzyme limits inflammation elicited by Trypanosoma cruzi cysteine proteases: a peripheral mechanism regulating adaptive immunity via the innate kinin pathway (2008), Biol. Chem., 389, 1015-1024.
[Chen 2008] Chen, Y.T.; Lira, R.; Hansell, E.; McKerrow, J.H.; Roush, W.R. Synthesis of macrocyclic trypanosomal cysteine protease inhibitors (2008), Bioorg. Med. Chem. Lett., 18, 5860-5863.
[Zanatta 2008] Zanatta, N.; Amaral, S.S.; Dos Santos, J.M.; de Mello, D.L.; Fernandes, L.d.a..S.; Bonacorso, H.G.; Martins, M.A.; Andricopulo, A.D.; Borchhardt, D.M. Convergent synthesis and cruzain inhibitory activity of novel 2-(N-benzylidenehydrazino)-4-trifluoromethyl-pyrimidines (2008), Bioorg. Med. Chem., 16, 10236-10243.
[Porcal 2008] Porcal, W.; Hernandez, P.; Boiani, L.; Boiani, M.; Ferreira, A.; Chidichimo, A.; Cazzulo, J.J.; Olea-Azar, C.; Gonzalez, M.; Cerecetto, H. New trypanocidal hybrid compounds from the association of hydrazone moieties and benzofuroxan heterocycle (2008), Bioorg. Med. Chem., 16, 6995-7004.
[Romeiro 2009] Romeiro, N.C.; Aguirre, G.; Hernandez, P.; Gonzalez, M.; Cerecetto, H.; Aldana, I.; Perez-Silanes, S.; Monge, A.; Barreiro, E.J.; Lima, L.M. Synthesis, trypanocidal activity and docking studies of novel quinoxaline-N-acylhydrazones, designed as cruzain inhibitors candidates (2009), Bioorg. Med. Chem., 17, 641-652.
[Elias 2008] Elias, C.G.; Pereira, F.M.; Dias, F.A.; Silva, T.L.; Lopes, A.H.; dAvila-Levy, C.M.; Branquinha, M.H.; Santos, A.L. Cysteine peptidases in the tomato trypanosomatid Phytomonas serpens: influence of growth conditions, similarities with cruzipain and secretion to the extracellular environment (2008), Exp. Parasitol., 120, 343-352.
[dos Reis 2008] dos Reis, F.C.; Smith, B.O.; Santos, C.C.; Costa, T.F.; Scharfstein, J.; Coombs, G.H.; Mottram, J.C.; Lima, A.P. The role of conserved residues of chagasin in the inhibition of cysteine peptidases (2008), FEBS Lett., 582, 485-490.
[SantAnna 2008] SantAnna, C.; Parussini, F.; Lourenco, D.; de Souza, W.; Cazzulo, J.J.; Cunha-e-Silva, N.L. All Trypanosoma cruzi developmental forms present lysosome-related organelles (2008), Histochem. Cell Biol., 130, 1187-1198.
[Acosta 2008] Acosta, D.M.; Arnaiz, M.R.; Esteva, M.I.; Barboza, M.; Stivale, D.; Orlando, U.D.; Torres, S.; Laucella, S.A.; Couto, A.S.; Duschak, V.G. Sulfates are main targets of immune responses to cruzipain and are involved in heart damage in BALB/c immunized mice (2008), Int. Immunol., 20, 461-470.
[Brak 2008] Brak, K.; Doyle, P.S.; McKerrow, J.H.; Ellman, J.A. Identification of a new class of nonpeptidic inhibitors of cruzain (2008), J. Am. Chem. Soc., 130, 6404-6410.
[Fricker 2008] Fricker, S.P.; Mosi, R.M.; Cameron, B.R.; Baird, I.; Zhu, Y.; Anastassov, V.; Cox, J.; Doyle, P.S.; Hansell, E.; Lau, G.; Langille, J.; Olsen, M.; Qin, L.; Skerlj, R.; Wong, R.S.; Santucci, Z.; McKerrow, J.H. Metal compounds for the treatment of parasitic diseases (2008), J. Inorg. Biochem., 102, 1839-1845.
[Pereira 2009] Pereira, F.M.; Elias, C.G.; dAvila-Levy, C.M.; Branquinha, M.H.; Santos, A.L. Cysteine peptidases in Herpetomonas samuelpessoai are modulated by temperature and dimethylsulfoxide-triggered differentiation (2009), Parasitology, 136, 45-54.
[Abdulla 2008] Abdulla, M.H.; OBrien, T.; Mackey, Z.B.; Sajid, M.; Grab, D.J.; McKerrow, J.H. RNA interference of Trypanosoma brucei cathepsin B and L affects disease progression in a mouse model (2008), PLoS Negl. Trop. Dis., 2, e298.
[Cazorla 2008] Cazorla, S.I.; Frank, F.M.; Becker, P.D.; Corral, R.S.; Guzman, C.A.; Malchiodi, E.L. Prime-boost immunization with cruzipain co-administered with MALP-2 triggers a protective immune response able to decrease parasite burden and tissue injury in an experimental Trypanosoma cruzi infection model (2008), Vaccine, 26, 1999-2009.
[Huson 2009] Huson, L.E.; Authie, E.; Boulange, A.F.; Goldring, J.P.; Coetzer, T.H. Modulation of the immunogenicity of the Trypanosoma congolense cysteine protease, congopain, through complexation with alpha2-macroglobulin (2009), Vet. Res., 40, 52.
[Ortiz 2009] Ortiz, P.A.; Maia da Silva, F.; Cortez, A.P.; Lima, L.; Campaner, M.; Pral, E.M.; Alfieri, S.C.; Teixeira, M.M. Genes of cathepsin L-like proteases in Trypanosoma rangeli isolates: markers for diagnosis, genotyping and phylogenetic relationships (2009), Acta Trop., 112, 249-259.
[Cortez 2009] Cortez, A.; Rodrigues, A.; Garcia, H.; Neves, L.; Batista, J.; Bengaly, Z.; Paiva, F.; Teixeira, M. Cathepsin L-like genes of Trypanosoma vivax from Africa and South America - characterization, relationships and diagnostic implications (2009), Mol. Cell. Probes, 23, 44-51.
[Pizzo 2011] Pizzo, C.; Saiz, C.; Talevi, A.; Gavernet, L.; Palestro, P.; Bellera, C.; Blanch, L.B.; Benitez, D.; Cazzulo, J.J.; Chidichimo, A.; Wipf, P.; Mahler, S.G. Synthesis of 2-hydrazolyl-4-thiazolidinones based on multicomponent reactions and biological evaluation against Trypanosoma cruzi (2011), Chem. Biol. Drug Des., 77, 166-172.
[Borchhardt 2010] Borchhardt, D.; Mascarello, A.; Chiaradia, L.; Nunes, R.; Oliva, G.; Yunes, R.; Andricopulo, A. Biochemical evaluation of a series of synthetic chalcone and hydrazide derivatives as novel inhibitors of cruzain from Trypanosoma cruzi (2010), J. Braz. Chem. Soc., 21, 142-150.
[Trossini 2010a] Trossini, G.; Malvezzi, A.; Amaral, A.; Rangel-Yagui, C.; Izidoro, M.; Cezari, M.; Juliano, L.; Chin, C.; Menezes, C.; Ferreira, E. Cruzain inhibition by hydroxymethylnitrofurazone and nitrofurazone: Investigation of a new target in Trypanosoma cruzi (2010), J. Enzyme Inhib. Med. Chem., 25, 62-67.
[Trossini 2010b] Trossini, G.; Chin, C.; de Souza Menezes, C.; Ferreira, E. Molecular modeling suggests cruzain specificity for peptide primaquine prodrugs (2010), Lett. Drug Des. Discov., 7, 528-533.
[Acosta 2011] Acosta, D.M.; Soprano, L.L.; Ferrero, M.; Landoni, M.; Esteva, M.I.; Couto, A.S.; Duschak, V.G. A striking common O-linked N-acetylglucosaminyl moiety between cruzipain and myosin (2011), Parasite Immunol., 33, 363-370.
[Uehara 2012] Uehara, L.A.; Moreira, O.C.; Oliveira, A.C.; Azambuja, P.; Lima, A.P.; Britto, C.; dos Santos, A.L.; Branquinha, M.H.; dAvila-Levy, C.M. Cruzipain promotes Trypanosoma cruzi adhesion to Rhodnius prolixus midgut (2012), PLoS Negl. Trop. Dis., 6, e1958.
[Arafet 2015] Arafet, K.; Ferrer, S.; Moliner, V. First quantum mechanics/molecular mechanics studies of the inhibition mechanism of cruzain by peptidyl halomethyl ketones (2015), Biochemistry, 54, 3381-3391 .
[Zhai 2018] Zhai, X.; Meek, T.D. Catalytic mechanism of cruzain from Trypanosoma cruzi as determined from solvent kinetic isotope effects of steady-state and pre-steady-state kinetics (2018), Biochemistry, 57, 3176-3190 .
[Cianni 2018] Cianni, L.; Sartori, G.; Rosini, F.; De Vita, D.; Pires, G.; Lopes, B.R.; Leitao, A.; Burtoloso, A.C.B.; Montanari, C.A. Leveraging the cruzain S3 subsite to increase affinity for reversible covalent inhibitors (2018), Bioorg. Chem., 79, 285-292 .
[Fabian 2019] Fabian, L.; Martini, M.F.; Sarduy, E.S.; Estrin, D.A.; Moglioni, A.G. Evaluation of quinoxaline compounds as ligands of a site adjacent to S2 (AS2) of cruzain (2019), Bioorg. Med. Chem. Lett., 29, 2197-2202 .
[Espindola 2015] Espindola, J.W.; Cardoso, M.V.; Filho, G.B.; Oliveira E Silva, D.A.; Moreira, D.R.; Bastos, T.M.; Simone, C.A.; Soares, M.B.; Villela, F.S.; Ferreira, R.S.; Castro, M.C.; Pereira, V.R.; Murta, S.M.; Sales Junior, P.A.; Romanha, A.J.; Leite, A.C. Synthesis and structure-activity relationship study of a new series of antiparasitic aryloxyl thiosemicarbazones inhibiting Trypanosoma cruzi cruzain (2015), Eur. J. Med. Chem., 101, 818-835 .
[Herrera-Mayorga 2019] Herrera-Mayorga, V.; Lara-Ramirez, E.E.; Chacon-Vargas, K.F.; Aguirre-Alvarado, C.; Rodriguez-Paez, L.; Alcantara-Farfan, V.; Cordero-Martinez, J.; Nogueda-Torres, B.; Reyes-Espinosa, F.; Bocanegra-Garcia, V.; Rivera, G. Structure-based virtual screening and in vitro evaluation of new Trypanosoma cruzi cruzain inhibitors (2019), Int. J. Mol. Sci., 20, E1742 .
[Ferrao 2015] Ferrao, P.M.; dAvila-Levy, C.M.; Araujo-Jorge, T.C.; Degrave, W.M.; Goncalves, A.d.a. .S.; Garzoni, L.R.; Lima, A.P.; Feige, J.J.; Bailly, S.; Mendonca-Lima, L.; Waghabi, M.C. Cruzipain activates latent TGF-beta from host cells during T. cruzi invasion (2015), PLoS ONE, 10, e0124832 .